1-((fluoro(methyl)phosphoryl)oxy)-3-isopropoxypropan-2-yl oleate
Mus musculus, Comparative Toxicogenomics Database, MeSH C000591836

1-((fluoro(methyl)phosphoryl)oxy)-3-isopropoxypropan-2-yl oleate results in decreased activity of protein:
- Dagla (PMID 27071101)

Interactions in context:
- 1-((fluoro(methyl)phosphoryl)oxy)-3-isopropoxypropan-2-yl oleate inhibits the reaction [DAGLA protein modified form results in increased chemical synthesis of glyceryl 2-arachidonate] (PMID 27071101)

Effects on cell and tissue processes:
- [Dietary Fats co-treated with 1-((fluoro(methyl)phosphoryl)oxy)-3-isopropoxypropan-2-yl oleate] results in increased cannabinoid biosynthetic process, in Arcuate Nucleus of Hypothalamus (PMID 27071101)
- [[Dietary Fats co-treated with 1-((fluoro(methyl)phosphoryl)oxy)-3-isopropoxypropan-2-yl oleate] results in increased cannabinoid biosynthetic process] which results in increased chemical synthesis of glyceryl 2-arachidonate, in Arcuate Nucleus of Hypothalamus (PMID 27071101)
